# NAD-dependent protein deacetylase sirtuin-1 (gene SIRT1, UniProt Q96EB6, HMDBP08879, locus 10q21.3); also called SIR2-like protein 1, hSIR2, hSIRT1, Regulatory protein SIR2 homolog 1

Organism: Homo sapiens
EC: 2.3.1.286, 2.3.1.-
Location: Nucleus; PML body
General function: Involved in zinc ion binding
Specific function: NAD-dependent protein deacetylase that links transcriptional regulation directly to intracellular energetics and participates in the coordination of several separated cellular functions such as cell cycle, response to DNA damage, metobolism, apoptosis and autophagy. Can modulate chromatin function through deacetylation of histones and can promote alterations in the methylation of histones and DNA, leading to transcriptional repression. Deacetylates a broad range of transcription factors and coregulators, thereby regulating target gene expression positively and negatively. Serves as a sensor of the cytosolic ratio of NAD(+)/NADH which is altered by glucose deprivation and metabolic changes associated with caloric restriction. Is essential in skeletal muscle cell differentiation and in response to low nutrients mediates the inhibitory effect on skeletal myoblast differentiation which also involves 5'-AMP-activated protein kinase (AMPK) and nicotinamide phosphoribosyltransferase (NAMPT). Component of the eNoSC (energy-dependent nucleolar silencing) complex, a complex that mediates silencing of rDNA in response to intracellular energy status and acts by recruiting histone-modifying enzymes. The eNoSC complex is able to sense the energy status of cell: upon glucose starvation, elevation of NAD(+)/NADP(+) ratio activates SIRT1, leading to histone H3 deacetylation followed by dimethylation of H3 at 'Lys-9' (H3K9me2) by SUV39H1 and the formation of silent chromatin in the rDNA locus. Deacetylates 'Lys-266' of SUV39H1, leading to its activation. Inhibits skeletal muscle differentiation by deacetylating PCAF and MYOD1. Deacetylates H2A and 'Lys-26' of HIST1H1E. Deacetylates 'Lys-16' of histone H4 (in vitro). Involved in NR0B2/SHP corepression function through chromatin remodeling: Recruited to LRH1 target gene promoters by NR0B2/SHP thereby stimulating histone H3 and H4 deacetylation leading to transcriptional repression. Proposed to contribute to genomic integrity via positive regulation of telomere length; however, reports on localization to pericentromeric heterochromatin are conflicting. Proposed to play a role in constitutive heterochromatin (CH) formation and/or maintenance through regulation of the available pool of nuclear SUV39H1. Upon oxidative/metabolic stress decreases SUV39H1 degradation by inhibiting SUV39H1 polyubiquitination by MDM2. This increase in SUV39H1 levels enhances SUV39H1 turnover in CH, which in turn seems to accelerate renewal of the heterochromatin which correlates with greater genomic integrity during stress response. Deacetylates 'Lys-382' of p53/TP53 and impairs its ability to induce transcription-dependent proapoptotic program and modulate cell senescence. Deacetylates TAF1B and thereby represses rDNA transcription by the RNA polymerase I. Deacetylates MYC, promotes the association of MYC with MAX and decreases MYC stability leading to compromised transformational capability. Deacetylates FOXO3 in response to oxidative stress thereby increasing its ability to induce cell cycle arrest and resistance to oxidative stress but inhibiting FOXO3-mediated induction of apoptosis transcriptional activity; also leading to FOXO3 ubiquitination and protesomal degradation. Appears to have a similar effect on MLLT7/FOXO4 in regulation of transcriptional activity and apoptosis. Deacetylates DNMT1; thereby impairs DNMT1 methyltransferase-independent transcription repressor activity, modulates DNMT1 cell cycle regulatory function and DNMT1-mediated gene silencing. Deacetylates RELA/NF-kappa-B p65 thereby inhibiting its transactivating potential and augments apoptosis in response to TNF-alpha. Deacetylates HIF1A, KAT5/TIP60, RB1 and HIC1. Deacetylates FOXO1 resulting in its nuclear retention and enhancement of its transcriptional activity leading to increased gluconeogenesis in liver. Inhibits E2F1 transcriptional activity and apoptotic function, possibly by deacetylation. Involved in HES1- and HEY2-mediated transcriptional repression. In cooperation with MYCN seems to be involved in transcriptional repression of DUSP6/MAPK3 leading to MYCN stabilization by phosphorylation at 'Ser-62'. Deacetylates MEF2D. Required for antagonist-mediated transcription suppression of AR-dependent genes which may be linked to local deacetylation of histone H3. Represses HNF1A-mediated transcription. Required for the repression of ESRRG by CREBZF. Modulates AP-1 transcription factor activity. Deacetylates NR1H3 AND NR1H2 and deacetylation of NR1H3 at 'Lys-434' positively regulates transcription of NR1H3:RXR target genes, promotes NR1H3 proteosomal degradation and results in cholesterol efflux; a promoter clearing mechanism after reach round of transcription is proposed. Involved in lipid metabolism. Implicated in regulation of adipogenesis and fat mobilization in white adipocytes by repression of PPARG which probably involves association with NCOR1 and SMRT/NCOR2. Deacetylates ACSS2 leading to its activation, and HMGCS1. Involved in liver and muscle metabolism. Through deacteylation and activation of PPARGC1A is required to activate fatty acid oxidation in skeletel muscle under low-glucose conditions and is involved in glucose homeostasis. Involved in regulation of PPARA and fatty acid beta-oxidation in liver. Involved in positive regulation of insulin secretion in pancreatic beta cells in response to glucose; the function seems to imply transcriptional repression of UCP2. Proposed to deacetylate IRS2 thereby facilitating its insuline-induced tyrosine phosphorylation. Deacetylates SREBF1 isoform SREBP-1C thereby decreasing its stability and transactivation in lipogenic gene expression. Involved in DNA damage response by repressing genes which are involved in DNA repair, such as XPC and TP73, deacetylating XRCC6/Ku70, and faciliting recruitment of additional factors to sites of damaged DNA, such as SIRT1-deacetylated NBN can recruit ATM to initiate DNA repair and SIRT1-deacetylated XPA interacts with RPA2. Also involved in DNA repair of DNA double-strand breaks by homologous recombination and specifically single-strand annealing independently of XRCC6/Ku70 and NBN. Transcriptional suppression of XPC probably involves an E2F4:RBL2 suppressor complex and protein kinase B (AKT) signaling. Transcriptional suppression of TP73 probably involves E2F4 and PCAF. Deacetylates WRN thereby regulating its helicase and exonuclease activities and regulates WRN nuclear translocation in response to DNA damage. Deacetylates APEX1 at 'Lys-6' and 'Lys-7' and stimulates cellular AP endonuclease activity by promoting the association of APEX1 to XRCC1. Increases p53/TP53-mediated transcription-independent apoptosis by blocking nuclear translocation of cytoplasmic p53/TP53 and probably redirecting it to mitochondria. Deacetylates XRCC6/Ku70 at 'Lys-539' and 'Lys-542' causing it to sequester BAX away from mitochondria thereby inhibiting stress-induced apoptosis. Is involved in autophagy, presumably by deacetylating ATG5, ATG7 and MAP1LC3B/ATG8. Deacetylates AKT1 which leads to enhanced binding of AKT1 and PDK1 to PIP3 and promotes their activation. Proposed to play role in regulation of STK11/LBK1-dependent AMPK signaling pathways implicated in cellular senescence which seems to involve the regulation of the acetylation status of STK11/LBK1. Can deacetylate STK11/LBK1 and thereby increase its activity, cytoplasmic localization and association with STRAD; however, the relevance of such activity in normal cells is unclear. In endothelial cells is shown to inhibit STK11/LBK1 activity and to promote its degradation. Deacetylates SMAD7 at 'Lys-64' and 'Lys-70' thereby promoting its degradation. Deacetylates CIITA and augments its MHC class II transacivation and contributes to its stability. Deacteylates MECOM/EVI1. Isoform 2 is shown to deacetylate 'Lys-382' of p53/TP53, however with lower activity than isoform 1. In combination, the two isoforms exert an additive effect. Isoform 2 regulates p53/TP53 expression and cellular stress response and is in turn repressed by p53/TP53 presenting a SIRT1 isoform-dependent auto-regulatory loop. In case of HIV-1 infection, interacts with and deacetylates the viral Tat protein. The viral Tat protein inhibits SIRT1 deacetylation activity toward RELA/NF-kappa-B p65, thereby potentiates its transcriptional activity and SIRT1 is proposed to contribute to T-cell hyperactivation during infection. SirtT1 75 kDa fragment: catalytically inactive 75SirT1 may be involved in regulation of apoptosis. May be involved in protecting chondrocytes from apoptotic death by associating with cytochrome C and interfering with apoptosome assembly.
Domains: SIR2 (PF02146)

## Reactions
NAD+an acetylprotein = Niacinamide + O-acetyl-ADP-ribose + a protein (experimental data)

## Pathways
Amphetamine addiction (map05031)

## Associated metabolites
NAD; NADH; Quercetin; Resveratrol; Niacinamide; O-acetyl-ADP-ribose

## Gene Ontology
Biological process: white fat cell differentiation; fatty acid homeostasis; virus-host interaction; transcription, DNA-dependent; spermatogenesis; positive regulation of cell proliferation; DNA replication; muscle organ development; cholesterol homeostasis; cellular response to starvation; angiogenesis; negative regulation of NF-kappaB transcription factor activity; negative regulation of transcription from RNA polymerase II promoter; negative regulation of cell growth; cellular response to hydrogen peroxide; negative regulation of apoptotic process; cellular response to tumor necrosis factor; response to insulin stimulus; positive regulation of transcription from RNA polymerase II promoter; negative regulation of transforming growth factor beta receptor signaling pathway; cellular response to ionizing radiation; regulation of bile acid biosynthetic process; regulation of glucose metabolic process; positive regulation of cysteine-type endopeptidase activity involved in apoptotic process; rRNA processing; cellular triglyceride homeostasis; single strand break repair; methylation-dependent chromatin silencing; DNA synthesis involved in DNA repair; regulation of mitotic cell cycle; negative regulation of fat cell differentiation; intrinsic apoptotic signaling pathway in response to DNA damage by p53 class mediator; positive regulation of DNA repair; negative regulation of I-kappaB kinase/NF-kappaB cascade; cell aging; cellular glucose homeostasis; cellular response to hypoxia; negative regulation of protein kinase B signaling cascade; triglyceride mobilization; negative regulation of DNA damage response, signal transduction by p53 class mediator; ovulation from ovarian follicle; positive regulation of macroautophagy; positive regulation of cholesterol efflux; proteasomal ubiquitin-dependent protein catabolic process; chromatin silencing at rDNA; establishment of chromatin silencing; maintenance of chromatin silencing; negative regulation of androgen receptor signaling pathway; negative regulation of cAMP-dependent protein kinase activity; negative regulation of cellular response to testosterone stimulus; negative regulation of cellular senescence; negative regulation of helicase activity; negative regulation of peptidyl-lysine acetylation; negative regulation of prostaglandin biosynthetic process; negative regulation of TOR signaling cascade; peptidyl-lysine acetylation; peptidyl-lysine deacetylation; positive regulation of adaptive immune response; positive regulation of cAMP-dependent protein kinase activity; positive regulation of cellular senescence; positive regulation of chromatin silencing; positive regulation of insulin receptor signaling pathway; positive regulation of macrophage apoptotic process; positive regulation of MHC class II biosynthetic process; protein destabilization; protein ubiquitination; pyrimidine dimer repair by nucleotide-excision repair; regulation of endodeoxyribonuclease activity; regulation of peroxisome proliferator activated receptor signaling pathway; regulation of protein import into nucleus, translocation; regulation of smooth muscle cell apoptotic process
Cellular component: cytoplasm; nucleolus; nuclear euchromatin; nuclear heterochromatin; PML body; chromatin silencing complex; nuclear inner membrane; rDNA heterochromatin
Function: ion binding; cation binding; metal ion binding; binding; nucleotide binding; catalytic activity; hydrolase activity; hydrolase activity, acting on carbon-nitrogen (but not peptide) bonds; transition metal ion binding; zinc ion binding; nad or nadh binding; nad binding; hydrolase activity, acting on carbon-nitrogen (but not peptide) bonds, in linear amides
Molecular function: metal ion binding; NAD+ binding; transcription corepressor activity; NAD-dependent histone deacetylase activity (H3-K9 specific)
Process: metabolic process; cellular process; biological regulation; regulation of biological process; regulation of metabolic process; regulation of macromolecule metabolic process; regulation of gene expression; regulation of transcription; macromolecule metabolic process; macromolecule modification; protein modification process; post-translational protein modification; protein amino acid deacetylation; gene silencing; chromatin silencing

## References
PMID 15489334, PMID 18669648, PMID 19690332, PMID 15302935, PMID 17081983, PMID 17924679, PMID 18187866, PMID 19413330, PMID 15126506, PMID 15164054, PMID 16964243, PMID 19007248, PMID 18485871, PMID 16079181, PMID 11672523, PMID 10381378, PMID 12535671, PMID 12006491, PMID 12297502, PMID 12939617, PMID 15719057, PMID 17964266, PMID 18235501